beta-Sesquiphellandrene
KEGG compound C16776
Also called: (-)-beta-Sesquiphellandrene

Properties:
- Formula: C15H24
- Exact mass: 204.1878
- Mol weight: 204.35

Reactions:
- trans,trans-Farnesyl diphosphate <=> beta-Sesquiphellandrene + Diphosphate (R09976, EC 4.2.3.123)

Cross-references:
- CAS: 20307-83-9
- PubChem: 96023300
- KNApSAcK: C00007630
- NIKKAJI: J15.534I
